Relations of Homo sapiens TTC36 in Comparative Toxicogenomics Database, through Pathway Commons

TTC36 is affected by 2-palmitoylglycerol [PMID 37199045]; aflatoxin B1 [PMID 19770486, 27153756]; benzo[a]pyrene [PMID 19770486, 27901495, 32234424]; iron dichloride [PMID 35984750].